MNXR199695: reaction in the MetaNetX namespace

Reaction: a [protein] C-terminal L-alanine + 3-thia-L-glutamate = a [protein] C-terminal L-alaninyl-thia-L-glutamate + H2O
Not balanced or not checked.
Compounds:
- a [protein] C-terminal L-alanine (MNXM1134023; metacycM:C-terminal-L-alanine), C3H5NO2*, charge -1, SMILES [*]N[C@@H](C)C(=O)[O-]
- 3-thia-L-glutamate (MNXM1559673; metacycM:CPD-25469), C4H6NO4S, charge -1, SMILES [NH3+][C@@H](SCC(=O)[O-])C(=O)[O-]
- a [protein] C-terminal L-alaninyl-thia-L-glutamate (MNXM1563070; metacycM:Protein-Ala-ThiaGlu), C7H9N2O5S*, charge -2, SMILES [*]N[C@@H](C)C(=O)N[C@@H](SCC(=O)[O-])C(=O)[O-]
- H2O (WATER; mnx:WATER), H2O, charge 0, SMILES [H]O[H]

The same reaction in each source database:
- MetaCyc RXN-22985: a [protein] C-terminal L-alaninyl-thia-L-glutamate + H2O => a [protein] C-terminal L-alanine + 3-thia-L-glutamate
